Category: ecm regulator
Organism: Homo sapiens
Source: Matrisome, functional category of intercellular communication

Members (195):
, A2M, A2ML1, ADAM10, ADAM11, ADAM12, ADAM15, ADAM17, ADAM18, ADAM19, ADAM2, ADAM20, ADAM21, ADAM22, ADAM23, ADAM28, ADAM29, ADAM32, ADAM33, ADAM7, ADAM8, ADAM9, ADAMDEC1, ADAMTS1, ADAMTS10, ADAMTS12, ADAMTS13, ADAMTS14, ADAMTS15, ADAMTS16, ADAMTS17, ADAMTS18, ADAMTS19, ADAMTS2, ADAMTS20, ADAMTS3, ADAMTS4, ADAMTS5, ADAMTS6, ADAMTS7, ADAMTS8, ADAMTS9, ADAMTSL1, ADAMTSL2, ADAMTSL3, ADAMTSL4, ADAMTSL5, AGT, AMBP, BMP1
C17orf58, CELA1, CELA2A, CELA2B, CELA3A, CELA3B, CPAMD8, CPN2, CST1, CST11, CST2, CST3, CST4, CST5, CST6, CST7, CST8, CST9, CST9L, CSTL1, CTSB, CTSG, CTSK, CTSL, CTSS, ELANE, F10, F12, F13B, F2, F7, F9, FAM20A, FAM20C, HABP2, HMSD, HPSE, HPSE2, HRG, HTRA1, HTRA3, HTRA4, HYAL1, HYAL2, HYAL3, HYAL4, ITIH1, ITIH2, ITIH3, ITIH4
ITIH5, ITIH6, KAZALD1, KNG1, LOX, LOXL1, LOXL2, LOXL3, LOXL4, LPA, MASP1, MASP2, MEP1A, MEP1B, MMP1, MMP10, MMP11, MMP12, MMP13, MMP14, MMP15, MMP16, MMP17, MMP19, MMP2, MMP20, MMP21, MMP23B, MMP24, MMP25, MMP26, MMP27, MMP28, MMP3, MMP7, MMP8, MMP9, OGFOD1, OGFOD2, P3H1, PAMR1, PAPPA, PAPPA2, PCSK5, PCSK6, PI3, PLAT, PLAU, PLG, PLOD1
PLOD3, PRSS1, PRSS12, PRSS2, PRSS3, PZP, SERPINA1, SERPINA10, SERPINA11, SERPINA12, SERPINA3, SERPINA4, SERPINA5, SERPINA6, SERPINA7, SERPINB1, SERPINB12, SERPINB2, SERPINB5, SERPINC1, SERPIND1, SERPINE1, SERPINE2, SERPINE3, SERPINF1, SERPINF2, SERPING1, SERPINI1, SERPINI2, SLPI, SPAM1, ST14, SULF1, SULF2, TGM1, TGM2, TGM4, TGM7, TIMP1, TIMP2, TIMP3, TIMP4, TLL1, TLL2, TMPRSS15